Reaction: 15-oxoprostaglandin F2alpha + H(+) + NADPH = 13,14-dihydro-15-oxo-PGF2alpha + NADP(+)
Mass and charge balanced.
Compounds:
- 15-oxoprostaglandin F2alpha (MNXM1104949; chebi:133409), C20H31O5, charge -1, SMILES CCCCCC(=O)/C=C/[C@@H]1[C@@H](C/C=C\CCCC(=O)[O-])[C@@H](O)C[C@H]1O
- H(+) (MNXM1; mnx:PROTON), H, charge 1, SMILES [H+]
- NADPH (MNXM738702; chebi:57783), C21H26N7O17P3, charge -4, SMILES NC(=O)C1=CN([C@@H]2O[C@H](COP(=O)([O-])OP(=O)([O-])OC[C@H]3O[C@@H](N4C=NC5=C4N=CN=C5N)[C@H](OP(=O)([O-])[O-])[C@@H]3O)[C@@H](O)[C@H]2O)C=CC1
- 13,14-dihydro-15-oxo-PGF2alpha (MNXM13996; chebi:133374), C20H33O5, charge -1, SMILES CCCCCC(=O)CC[C@@H]1[C@@H](C/C=C\CCCC(=O)[O-])[C@@H](O)C[C@H]1O
- NADP(+) (MNXM5; chebi:58349), C21H25N7O17P3, charge -3, SMILES NC(=O)C1=CC=C[N+]([C@@H]2O[C@H](COP(=O)([O-])OP(=O)([O-])OC[C@H]3O[C@@H](N4C=NC5=C4N=CN=C5N)[C@H](OP(=O)([O-])[O-])[C@@H]3O)[C@@H](O)[C@H]2O)=C1

The same reaction in each source database:
- MetaCyc: 15-dehydro-13,14-dihydro-prostaglandin F2alpha + NADP+ <= 15-dehydro-prostaglandin F2alpha + NADPH + H+
- Rhea: 13,14-dihydro-15-oxo-PGF2alpha + NADP(+) = 15-oxoprostaglandin F2alpha + NADPH + H(+)
- SABIO-RK: H+ + NADPH + 15-Keto-prostaglandin F2alpha = NADP+ + 13,14-Dihydro-15-keto-prostaglandin F2alpha

Names: 15-oxoprostaglandin 13-reductase
EC numbers: 1.3.1.48 (15-oxoprostaglandin 13-reductase)
Source identifiers: MetaCyc RXN-23392, Rhea 50588, SABIO-RK 10869
MetaNetX MNXR129131
